otoraplin
KEGG ortholog K25714
Symbol: OTOR

## Genes in model organisms
  Homo sapiens (human): OTOR
  Rattus norvegicus (rat): Otor
